Pathway: Amino sugar and nucleotide sugar metabolism
KEGG reference pathway map00520
Class: Metabolism > Glycan biosynthesis and metabolism

## UDP-MurNAc biosynthesis, Fru-6P => UDP-MurNAc (module M00995)
(1) D-Fructose 6-phosphate => D-Glucosamine 6-phosphate. Reaction R00768: L-Glutamine + D-Fructose 6-phosphate <=> L-Glutamate + D-Glucosamine 6-phosphate [EC 2.6.1.16]. Catalysed by glutamine---fructose-6-phosphate transaminase (isomerizing) (glmS, GFPT, K00820). Genes: human GFPT1, GFPT2; budding yeast GFA1, YMR084W; Arabidopsis GFAT; E. coli glmS.
(2) D-Glucosamine 6-phosphate <=> alpha-D-Glucosamine 1-phosphate. Reaction R02060: alpha-D-Glucosamine 1-phosphate <=> D-Glucosamine 6-phosphate [EC 5.4.2.10]. Catalysed by phosphoglucosamine mutase (glmM, K03431); phosphogalactosamine/phosphoglucosamine mutase (K28126). Genes: E. coli glmM.
(3) alpha-D-Glucosamine 1-phosphate => N-Acetyl-alpha-D-glucosamine 1-phosphate. Reaction R05332: Acetyl-CoA + alpha-D-Glucosamine 1-phosphate <=> CoA + N-Acetyl-alpha-D-glucosamine 1-phosphate [EC 2.3.1.157]. Catalysed by bifunctional UDP-N-acetylglucosamine pyrophosphorylase / glucosamine-1-phosphate N-acetyltransferase (glmU, K04042); UDP-N-acetylglucosamine diphosphorylase / glucose-1-phosphate thymidylyltransferase / UDP-N-acetylgalactosamine diphosphorylase / glucosamine-1-phosphate N-acetyltransferase / galactosamine-1-phosphate N-acetyltransferase (K23144); glucosamine-1-phosphate N-acetyltransferase (glmU, K28192). Genes: E. coli glmU.
(4) N-Acetyl-alpha-D-glucosamine 1-phosphate => UDP-N-acetyl-alpha-D-glucosamine. Reaction R00416: UTP + N-Acetyl-alpha-D-glucosamine 1-phosphate <=> Diphosphate + UDP-N-acetyl-alpha-D-glucosamine [EC 2.7.7.23]. Catalysed by UDP-N-acetylglucosamine/UDP-N-acetylgalactosamine diphosphorylase (UAP1, K00972); bifunctional UDP-N-acetylglucosamine pyrophosphorylase / glucosamine-1-phosphate N-acetyltransferase (glmU, K04042); UDP-N-acetylglucosamine pyrophosphorylase (glmU, K11528); UDP-N-acetylglucosamine diphosphorylase / glucose-1-phosphate thymidylyltransferase / UDP-N-acetylgalactosamine diphosphorylase / glucosamine-1-phosphate N-acetyltransferase / galactosamine-1-phosphate N-acetyltransferase (K23144). Genes: human UAP1, UAP1L1; budding yeast QRI1; Arabidopsis GlcNAc1pUT1, GlcNAc1pUT2; E. coli glmU.
(5) UDP-N-acetyl-alpha-D-glucosamine => UDP-N-acetyl-3-(1-carboxyvinyl)-D-glucosamine. Reaction R00660: Phosphoenolpyruvate + UDP-N-acetyl-alpha-D-glucosamine <=> UDP-N-acetyl-3-(1-carboxyvinyl)-D-glucosamine + Orthophosphate [EC 2.5.1.7]. Catalysed by UDP-N-acetylglucosamine 1-carboxyvinyltransferase (murA, K00790). Genes: E. coli murA.
(6) UDP-N-acetyl-3-(1-carboxyvinyl)-D-glucosamine => UDP-N-acetylmuramate. Reaction R03191: UDP-N-acetylmuramate + NAD+ <=> UDP-N-acetyl-3-(1-carboxyvinyl)-D-glucosamine + NADH + H+ [EC 1.3.1.98]. Catalysed by UDP-N-acetylmuramate dehydrogenase (murB, K00075). Genes: E. coli murB. Alternatively: Reaction R03192: UDP-N-acetylmuramate + NADP+ <=> UDP-N-acetyl-3-(1-carboxyvinyl)-D-glucosamine + NADPH + H+ [EC 1.3.1.98]. Catalysed by UDP-N-acetylmuramate dehydrogenase (murB, K00075). Genes: E. coli murB.

## UDP-GalNAc biosynthesis, Fru-6P => UDP-GalNAc (module M01002)
(1) D-Fructose 6-phosphate => D-Glucosamine 6-phosphate. Reaction R00768 (glmS), as in step 1 of module M00995.
(2) Reaction R12220: D-Glucosamine 6-phosphate <=> D-Galactosamine 6-phosphate [EC 5.1.3.42]. Catalysed by D-glucosamine-6-phosphate 4-epimerase (K28125).
(3) Reaction R12221: D-Galactosamine 6-phosphate <=> alpha-D-Galactosamine 1-phosphate [EC 5.4.2.13]. Catalysed by phosphogalactosamine/phosphoglucosamine mutase (K28126).
(4) alpha-D-Galactosamine 1-phosphate => N-Acetyl-alpha-D-galactosamine 1-phosphate. Reaction R12242: Acetyl-CoA + alpha-D-Galactosamine 1-phosphate <=> CoA + N-Acetyl-alpha-D-galactosamine 1-phosphate [EC 2.3.1.276]. Catalysed by UDP-N-acetylglucosamine diphosphorylase / glucose-1-phosphate thymidylyltransferase / UDP-N-acetylgalactosamine diphosphorylase / glucosamine-1-phosphate N-acetyltransferase / galactosamine-1-phosphate N-acetyltransferase (K23144).
(5) N-Acetyl-alpha-D-galactosamine 1-phosphate <=> UDP-N-acetyl-D-galactosamine. Reaction R10183: UTP + N-Acetyl-alpha-D-galactosamine 1-phosphate <=> Diphosphate + UDP-N-acetyl-D-galactosamine [EC 2.7.7.83]. Catalysed by UDP-N-acetylglucosamine/UDP-N-acetylgalactosamine diphosphorylase (UAP1, K00972); UDP-N-acetylglucosamine diphosphorylase / glucose-1-phosphate thymidylyltransferase / UDP-N-acetylgalactosamine diphosphorylase / glucosamine-1-phosphate N-acetyltransferase / galactosamine-1-phosphate N-acetyltransferase (K23144). Genes: human UAP1, UAP1L1; budding yeast QRI1; Arabidopsis GlcNAc1pUT1, GlcNAc1pUT2.

## UDP-GlcNAc biosynthesis, eukaryotes, Fru-6P => UDP-GlcNAc (module M00892)
(1) D-Fructose 6-phosphate => D-Glucosamine 6-phosphate. Reaction R00768 (glmS), as in step 1 of module M00995.
(2) D-Glucosamine 6-phosphate => N-Acetyl-D-glucosamine 6-phosphate. Reaction R02058: Acetyl-CoA + D-Glucosamine 6-phosphate <=> CoA + N-Acetyl-D-glucosamine 6-phosphate [EC 2.3.1.4]. Catalysed by glucosamine-phosphate N-acetyltransferase (GNPNAT1, GNA1, K00621). Genes: human GNPNAT1; budding yeast GNA1; Arabidopsis GNA1.
(3) Reaction R08193: N-Acetyl-D-glucosamine 6-phosphate <=> N-Acetyl-alpha-D-glucosamine 1-phosphate [EC 5.4.2.3]. Catalysed by phosphoacetylglucosamine mutase (PGM3, K01836). Genes: human PGM3; budding yeast PCM1; Arabidopsis DRT101.
(4) N-Acetyl-alpha-D-glucosamine 1-phosphate => UDP-N-acetyl-alpha-D-glucosamine. Reaction R00416 (UAP1, glmU, UDP-N-acetylglucosamine diphosphorylase / glucose-1-phosphate thymidylyltransferase / UDP-N-acetylgalactosamine diphosphorylase / glucosamine-1-phosphate N-acetyltransferase / galactosamine-1-phosphate N-acetyltransferase), as in step 4 of module M00995.

## UDP-MurNAc biosynthesis, anhMurNAc => UDP-MurNAc (module M00996)
(1) 1,6-Anhydro-N-acetyl-beta-muramate => N-Acetylmuramic acid 6-phosphate. Reaction R12755: ATP + 1,6-Anhydro-N-acetyl-beta-muramate + H2O <=> ADP + N-Acetylmuramic acid 6-phosphate [EC 2.7.1.170]. Catalysed by anhydro-N-acetylmuramic acid kinase (anmK, K09001). Genes: E. coli anmK.
(2) N-Acetylmuramic acid 6-phosphate => N-Acetylmuramate. Reaction R11785: N-Acetylmuramic acid 6-phosphate + H2O <=> N-Acetylmuramate + Orthophosphate [EC 3.1.3.105]. Catalysed by N-acetyl-D-muramate 6-phosphate phosphatase (mupP, K22292).
(3) N-Acetylmuramate => N-Acetylmuramic acid alpha-1-phosphate. Reaction R11024: N-Acetylmuramate + ATP <=> N-Acetylmuramic acid alpha-1-phosphate + ADP [EC 2.7.1.221]. Catalysed by N-acetylmuramate 1-kinase (amgK, K07102).
(4) N-Acetylmuramic acid alpha-1-phosphate => UDP-N-acetylmuramate. Reaction R11025: N-Acetylmuramic acid alpha-1-phosphate + UTP <=> UDP-N-acetylmuramate + Diphosphate [EC 2.7.7.99]. Catalysed by N-acetyl-alpha-D-muramate 1-phosphate uridylyltransferase (murU, K00992).

## UDP-Glc biosynthesis, Glc => UDP-Glc (module M00549)
(1) alpha-D-Glucose => alpha-D-Glucose 6-phosphate. Reaction R01786: ATP + alpha-D-Glucose <=> ADP + alpha-D-Glucose 6-phosphate [EC 2.7.1.1, 2.7.1.2]. Catalysed by hexokinase (HK, K00844); glucokinase (glk, K00845); glucokinase (GCK, K12407); glucokinase (glk, K25026). Genes: human HK1, HK2, HK3, HKDC1, GCK; budding yeast GLK1, EMI2, HXK1, HXK2, NGK1; Arabidopsis HXK3, HKL1, HXK2, ATHXK4, HXK1, HKL3; E. coli glk. Alternatively: Reaction R02189: Polyphosphate + alpha-D-Glucose <=> Polyphosphate + alpha-D-Glucose 6-phosphate [EC 2.7.1.63]. Catalysed by polyphosphate glucokinase (ppgK, K00886).
(2) alpha-D-Glucose 6-phosphate <=> D-Glucose 1-phosphate. Reaction R00959: D-Glucose 1-phosphate <=> alpha-D-Glucose 6-phosphate [EC 5.4.2.2, 5.4.2.5]. Catalysed by phosphoglucomutase (pgm, K01835); phosphomannomutase / phosphoglucomutase (pmm-pgm, K15778); phosphoglucomutase / phosphopentomutase (PGM2, K15779). Genes: human PGM1, PGM2; budding yeast PGM1, PGM2, PRM15; Arabidopsis PGM3, PGM2, PGM; E. coli pgm.
(3) D-Glucose 1-phosphate <=> UDP-glucose. Reaction R00289: UTP + D-Glucose 1-phosphate <=> Diphosphate + UDP-glucose [EC 2.7.7.64, 2.7.7.9]. Catalysed by UTP--glucose-1-phosphate uridylyltransferase (UGP2, galU, K00963); UDP-sugar pyrophosphorylase (USP, K12447); UTP---glucose-1-phosphate uridylyltransferase (cugP, K28660). Genes: human UGP2; budding yeast YHL012W, UGP1; Arabidopsis UGP1, UGP2, USP; E. coli galU, galF.

## UDP-Xyl/L-Ara biosynthesis, UDP-Glc => UDP-Xyl => UDP-L-Ala (module M00997)
(1) UDP-glucose => UDP-glucuronate. Reaction R00286: UDP-glucose + H2O + 2 NAD+ <=> UDP-glucuronate + 2 NADH + 2 H+ [EC 1.1.1.22]. Catalysed by UDPglucose 6-dehydrogenase (UGDH, ugd, K00012). Genes: human UGDH; Arabidopsis UGD1, AT3G01010, UGD2, UGD3, UDG4; E. coli ugd.
(2) UDP-glucuronate => UDP-D-xylose. Reaction R01384: UDP-glucuronate <=> UDP-D-xylose + CO2 [EC 4.1.1.35]. Catalysed by UDP-glucuronate decarboxylase (UXS1, uxs, K08678); UDP-apiose/xylose synthase (AXS, K12449). Genes: human UXS1; Arabidopsis UXS6, UXS4, UXS5, UXS1, AUD1, UXS3, AXS2, AXS1.
(3) UDP-D-xylose <=> UDP-L-arabinose. Reaction R01473: UDP-L-arabinose <=> UDP-D-xylose [EC 5.1.3.5]. Catalysed by UDP-arabinose 4-epimerase (UXE, uxe, K12448). Genes: Arabidopsis MUR4, MEE25, AT4G20460, DUR.

## UDP-GlcNAc biosynthesis, GlcNAc => UDP-GlcNAc (module M01003)
(1) N-Acetyl-D-glucosamine => N-Acetyl-D-glucosamine 6-phosphate. Reaction R01201: ATP + N-Acetyl-D-glucosamine <=> ADP + N-Acetyl-D-glucosamine 6-phosphate [EC 2.7.1.59]. Catalysed by N-acetylglucosamine kinase (NAGK, K00884); N-acetylglucosamine kinase (nagK, K28207); N-acetylmuramate/N-acetylglucosamine kinase (murK, K28208). Genes: human NAGK; Arabidopsis AT1G30540; E. coli nagK.
(2) N-Acetyl-D-glucosamine 6-phosphate <=> N-Acetyl-alpha-D-glucosamine 1-phosphate. Reaction R08193 (PGM3), as in step 3 of module M00892.
(3) N-Acetyl-alpha-D-glucosamine 1-phosphate => UDP-N-acetyl-alpha-D-glucosamine. Reaction R00416 (UAP1, glmU, UDP-N-acetylglucosamine diphosphorylase / glucose-1-phosphate thymidylyltransferase / UDP-N-acetylgalactosamine diphosphorylase / glucosamine-1-phosphate N-acetyltransferase / galactosamine-1-phosphate N-acetyltransferase), as in step 4 of module M00995.

## GDP-Man biosynthesis, Man => GDP-Man (module M01015)
(1) D-Mannose => D-Mannose 6-phosphate. Reaction R01326: ATP + D-Mannose <=> ADP + D-Mannose 6-phosphate [EC 2.7.1.1, 2.7.1.7]. Catalysed by hexokinase (HK, K00844). Genes: human HK1, HK2, HK3, HKDC1; budding yeast GLK1, EMI2, HXK1, HXK2, NGK1; Arabidopsis HXK3, HKL1, HXK2, ATHXK4, HXK1, HKL3.
(2) Reaction R01818: D-Mannose 6-phosphate <=> D-Mannose 1-phosphate [EC 5.4.2.8]. Catalysed by phosphomannomutase (manB, K01840); phosphomannomutase / phosphoglucomutase (pmm-pgm, K15778); mannose-1-phosphate guanylyltransferase / phosphomannomutase (K16881); phosphomannomutase (PMM, K17497). Genes: human PMM1, PMM2; budding yeast SEC53; Arabidopsis PMM; E. coli cpsG.
(3) D-Mannose 1-phosphate <=> GDP-mannose. Reaction R00885: GTP + D-Mannose 1-phosphate <=> Diphosphate + GDP-mannose [EC 2.7.7.13]. Catalysed by mannose-1-phosphate guanylyltransferase (GMPP, K00966); mannose-1-phosphate guanylyltransferase (manC, cpsB, K00971); mannose-1-phosphate guanylyltransferase / mannose-6-phosphate isomerase (algA, xanB, K16011); mannose-1-phosphate guanylyltransferase / phosphomannomutase (K16881). Genes: human GMPPB, GMPPA; budding yeast PSA1; Arabidopsis AT1G74910, AT2G04650, CYT1, AT3G55590, AT4G30570; E. coli cpsB.

## GDP-Man biosynthesis, Fru-6P => GDP-Man (module M01000)
(1) D-Fructose 6-phosphate <=> D-Mannose 6-phosphate. Reaction R00772: D-Mannose 6-phosphate <=> D-Fructose 6-phosphate [EC 5.3.1.8]. Catalysed by mannose-6-phosphate isomerase (manA, MPI, K01809); glucose/mannose-6-phosphate isomerase (pgi-pmi, K15916); mannose-1-phosphate guanylyltransferase / mannose-6-phosphate isomerase (algA, xanB, K16011); mannose-6-phosphate isomerase (pmi, K28465). Genes: human MPI; budding yeast PMI40; Arabidopsis DIN9, MEE31; E. coli manA.
(2) D-Mannose 6-phosphate <=> D-Mannose 1-phosphate. Reaction R01818 (manB, pmm-pgm, mannose-1-phosphate guanylyltransferase / phosphomannomutase, PMM), as in step 2 of module M01015.
(3) D-Mannose 1-phosphate <=> GDP-mannose. Reaction R00885 (GMPP, manC, algA, mannose-1-phosphate guanylyltransferase / phosphomannomutase), as in step 3 of module M01015.

## UDP-Gal biosynthesis, Gal => UDP-Gal (module M00554)
(1) alpha-D-Galactose => alpha-D-Galactose 1-phosphate. Reaction R01092: ATP + alpha-D-Galactose <=> ADP + alpha-D-Galactose 1-phosphate [EC 2.7.1.6]. Catalysed by galactokinase (galK, GALK1, K00849). Genes: human GALK1, GALK2; budding yeast GAL1, GAL3; E. coli galK.
(2) alpha-D-Galactose 1-phosphate <=> UDP-alpha-D-galactose. Reaction R00955: UDP-glucose + alpha-D-Galactose 1-phosphate <=> D-Glucose 1-phosphate + UDP-alpha-D-galactose [EC 2.7.7.12]. Catalysed by UDPglucose--hexose-1-phosphate uridylyltransferase (galT, GALT, K00965). Genes: human GALT; budding yeast GAL7; Arabidopsis AT5G18200; E. coli galT.

## UDP-L-Ara biosynthesis, L-Ala => UDP-L-Ala (module M00998)
(1) L-Arabinose => beta-L-Arabinose 1-phosphate. Reaction R01754: ATP + L-Arabinose <=> ADP + beta-L-Arabinose 1-phosphate [EC 2.7.1.46]. Catalysed by L-arabinokinase (K12446). Genes: Arabidopsis AT3G42850, ARA1.
(2) beta-L-Arabinose 1-phosphate <=> UDP-L-arabinose. Reaction R03077: UTP + beta-L-Arabinose 1-phosphate <=> Diphosphate + UDP-L-arabinose [EC 2.7.7.64]. Catalysed by UDP-sugar pyrophosphorylase (USP, K12447). Genes: Arabidopsis USP.

## UDP-GlcA/GalA biosynthesis, UDP-Glc => UDP-GlcA => UDP-GalA (module M00999)
(1) UDP-glucose => UDP-glucuronate. Reaction R00286 (UGDH), as in step 1 of module M00997.
(2) Reaction R01385: UDP-glucuronate <=> UDP-D-galacturonate [EC 5.1.3.6]. Catalysed by UDP-glucuronate 4-epimerase (GAE, cap1J, K08679). Genes: Arabidopsis GAE2, GAE4, GAE6, GAE3, GAE5, GAE1.

## UDP-Galf biosynthesis, UDP-Glc => UDP-Galf (module M01004)
(1) Reaction R00291: UDP-glucose <=> UDP-alpha-D-galactose [EC 5.1.3.2]. Catalysed by UDP-glucose 4-epimerase (galE, GALE, K01784); UDP-glucose 4-epimerase (capD, K17716). Genes: human GALE; budding yeast GAL10; Arabidopsis UGE1, UGE3, RHD1, UGE5, UGE2; E. coli galE.
(2) Reaction R00505: UDP-alpha-D-galactose <=> UDP-alpha-D-galactofuranose [EC 5.4.99.9]. Catalysed by UDP-galactopyranose mutase (glf, K01854); UDP-galactopyranose mutase (UGM, K28214). Genes: E. coli glf.

## GDP-L-Fuc biosynthesis, L-Fuc => GDP-L-Fuc (module M01001)
(1) L-Fucose => L-Fucose 1-phosphate. Reaction R03161: ATP + L-Fucose <=> ADP + L-Fucose 1-phosphate [EC 2.7.1.52]. Catalysed by fucokinase (FUK, K05305); fucokinase / fucose-1-phosphate guanylyltransferase (FKGP, fkp, K25314); arabinokinase / fucokinase / arabinose-1-phosphate guanylyltransferase / fucose-1-phosphate guanylyltransferase (AFKP80, K25315). Genes: human FCSK; Arabidopsis FKGP.
(2) L-Fucose 1-phosphate <=> GDP-L-fucose. Reaction R01951: GTP + L-Fucose 1-phosphate <=> Diphosphate + GDP-L-fucose [EC 2.7.7.30]. Catalysed by fucose-1-phosphate guanylyltransferase (FPGT, K00976); fucokinase / fucose-1-phosphate guanylyltransferase (FKGP, fkp, K25314); arabinokinase / fucokinase / arabinose-1-phosphate guanylyltransferase / fucose-1-phosphate guanylyltransferase (AFKP80, K25315). Genes: human FPGT; Arabidopsis FKGP.

## UDP-GlcA biosynthesis, myo-inositol => GlcA => UDP-GlcA (module M00994)
(1) myo-Inositol => D-Glucuronate. Reaction R01184: myo-Inositol + Oxygen <=> D-Glucuronate + H2O [EC 1.13.99.1]. Catalysed by inositol oxygenase (MIOX, K00469). Genes: human MIOX; Arabidopsis MIOX1, MIOX2, MIOX4, MIOX5.
(2) D-Glucuronate => D-Glucuronate 1-phosphate. Reaction R01476: ATP + D-Glucuronate <=> ADP + D-Glucuronate 1-phosphate [EC 2.7.1.43]. Catalysed by glucuronokinase (GLCAK, K16190). Genes: Arabidopsis GLCAK, AT5G14470.
(3) D-Glucuronate 1-phosphate <=> UDP-glucuronate. Reaction R01381: UTP + D-Glucuronate 1-phosphate <=> Diphosphate + UDP-glucuronate [EC 2.7.7.44, 2.7.7.64]. Catalysed by UDP-sugar pyrophosphorylase (USP, K12447). Genes: Arabidopsis USP.

## Further reactions
- D-Glucosamine 6-phosphate => D-Fructose 6-phosphate. Reaction R00765: D-Glucosamine 6-phosphate + H2O <=> D-Fructose 6-phosphate + Ammonia [EC 3.5.99.6]. Catalysed by glucosamine-6-phosphate deaminase (nagB, GNPDA, K02564). Genes: human GNPDA1, GNPDA2; E. coli nagB.
- Reaction R00418: UDP-N-acetyl-alpha-D-glucosamine <=> UDP-N-acetyl-D-galactosamine [EC 5.1.3.2, 5.1.3.7]. Catalysed by UDP-N-acetylglucosamine/UDP-N-acetyl-alpha-D-glucosaminouronate 4-epimerase (wbpP, K02473).
- Reaction R00420: UDP-N-acetyl-alpha-D-glucosamine <=> UDP-N-acetyl-D-mannosamine [EC 5.1.3.14]. Catalysed by UDP-N-acetylglucosamine 2-epimerase (non-hydrolysing) (wecB, K01791). Genes: E. coli wecB.
- UDP-N-acetyl-alpha-D-glucosamine => Chitin. Reaction R02335: UDP-N-acetyl-alpha-D-glucosamine + Chitin <=> UDP + Chitin [EC 2.4.1.16]. Catalysed by chitin synthase (CHS1, K00698). Genes: budding yeast CHS3, CHS2, CHS1.
- Chitin => N-Acetyl-D-glucosamine. Reaction R01206: Chitin + H2O <=> N-Acetyl-D-glucosamine + Chitin [EC 3.2.1.14, 3.2.1.231]. Catalysed by chitinase (K01183); bifunctional chitinase/lysozyme (chiA, K13381); basic endochitinase B (CHIB, K20547); exo-chitodextrinase (reducing end) (CHA1, K29107). Genes: human CHI3L1, CHI3L2, CHIT1, CHIA; budding yeast CTS2, CTS1; Arabidopsis AT1G56680, CHI, AT2G43580, AT2G43590, AT2G43600, AT2G43610, AT2G43620, AT3G47540, EP3, AT4G19720, AT4G19730, AT4G19750, AT4G19760, AT4G19800, ChiC, AT4G19820, CHIA, HCHIB; E. coli chiA.
- N-Acetyl-D-glucosamine => D-Glucosamine. Reaction R01200: N-Acetyl-D-glucosamine + H2O <=> D-Glucosamine + Acetate [EC 3.5.1.33]. Enzyme: N-acetylglucosamine deacetylase.
- D-Glucosamine => N-Acetyl-D-glucosamine. Reaction R01204: Acetyl-CoA + D-Glucosamine <=> CoA + N-Acetyl-D-glucosamine [EC 2.3.1.3]. Enzyme: glucosamine N-acetyltransferase.
- Reaction R01207: N-Acetyl-D-glucosamine <=> N-Acetyl-D-mannosamine [EC 5.1.3.8]. Catalysed by N-acylglucosamine 2-epimerase (RENBP, K01787). Genes: human RENBP.
- N-Acetyl-D-mannosamine => N-Acetyl-D-mannosamine 6-phosphate. Reaction R02705: ATP + N-Acetyl-D-mannosamine <=> ADP + N-Acetyl-D-mannosamine 6-phosphate [EC 2.7.1.60]. Catalysed by N-acylmannosamine kinase (nanK, K00885); bifunctional UDP-N-acetylglucosamine 2-epimerase / N-acetylmannosamine kinase (GNE, K12409); N-acetylmannosamine-6-phosphate 2-epimerase / N-acetylmannosamine kinase (nanEK, K13967). Genes: human GNE; E. coli nanK.
- N-Acetyl-D-mannosamine 6-phosphate <=> N-Acetyl-D-glucosamine 6-phosphate. Reaction R02087: N-Acetyl-D-glucosamine 6-phosphate <=> N-Acetyl-D-mannosamine 6-phosphate [EC 5.1.3.9]. Catalysed by N-acylglucosamine-6-phosphate 2-epimerase (nanE, K01788); N-acetylmannosamine-6-phosphate 2-epimerase / N-acetylmannosamine kinase (nanEK, K13967). Genes: E. coli nanE.
- N-Acetyl-D-glucosamine 6-phosphate => D-Glucosamine 6-phosphate. Reaction R02059: N-Acetyl-D-glucosamine 6-phosphate + H2O <=> D-Glucosamine 6-phosphate + Acetate [EC 3.5.1.25]. Catalysed by N-acetylglucosamine-6-phosphate deacetylase (nagA, AMDHD2, K01443). Genes: human AMDHD2; E. coli nagA.
- N-Acetyl-D-glucosamine => N-Acetyl-D-glucosamine 6-phosphate. Reaction R05199: Protein N(pi)-phospho-L-histidine + N-Acetyl-D-glucosamine <=> Protein histidine + N-Acetyl-D-glucosamine 6-phosphate [EC 2.7.1.193]. Catalysed by sugar PTS system EIIA component (crr, K02777); N-acetylglucosamine PTS system EIICBA or EIICB component (nagE, K02804). Genes: E. coli crr, nagE.
- N-Acetyl-D-glucosamine => N-Acetyl-alpha-D-glucosamine 1-phosphate. Reaction R08968: N-Acetyl-D-glucosamine + ATP <=> N-Acetyl-alpha-D-glucosamine 1-phosphate + ADP [EC 2.7.1.162, 2.7.1.-]. Catalysed by N-acetylmuramate 1-kinase (amgK, K07102).
- D-Glucosamine => D-Glucosamine 6-phosphate. Reaction R01961: ATP + D-Glucosamine <=> ADP + D-Glucosamine 6-phosphate [EC 2.7.1.1, 2.7.1.8]. Catalysed by hexokinase (HK, K00844); glucosamine kinase (gspK, K18676). Genes: human HK1, HK2, HK3, HKDC1; budding yeast GLK1, EMI2, HXK1, HXK2, NGK1; Arabidopsis HXK3, HKL1, HXK2, ATHXK4, HXK1, HKL3.
- D-Glucosamine => D-Glucosamine 6-phosphate. Reaction R02631: Protein N(pi)-phospho-L-histidine + D-Glucosamine <=> Protein histidine + D-Glucosamine 6-phosphate [EC 2.7.1.-]. Catalysed by D-glucosamine PTS system EIICBA component (gamP, K02765).
- Chitin => Chitosan. Reaction R02333: Chitin + n H2O <=> Chitosan + n Acetate [EC 3.5.1.41]. Catalysed by chitin deacetylase (K01452). Genes: budding yeast CDA1, CDA2.
- Chitosan => D-Glucosaminide. Reaction R02833: Chitosan + H2O <=> D-Glucosaminide + Chitosan [EC 3.2.1.132]. Catalysed by chitosanase (csn, K01233).
- D-Glucosaminide => D-Glucosamine. Reaction R01966: D-Glucosamine + D-Glucosaminide <=> D-Glucosaminide + H2O [EC 3.2.1.165]. Catalysed by exo-1,4-beta-D-glucosaminidase (csxA, K15855).
- Chitin => Chitobiose. Reaction R02334: Chitin + H2O <=> Chitobiose + Chitin [EC 3.2.1.14]. Catalysed by chitinase (K01183); bifunctional chitinase/lysozyme (chiA, K13381); basic endochitinase B (CHIB, K20547). Genes: human CHI3L1, CHI3L2, CHIT1, CHIA; budding yeast CTS2, CTS1; Arabidopsis AT1G56680, CHI, AT2G43580, AT2G43590, AT2G43600, AT2G43610, AT2G43620, AT3G47540, EP3, AT4G19720, AT4G19730, AT4G19750, AT4G19760, AT4G19800, ChiC, AT4G19820, CHIA, HCHIB; E. coli chiA.
- Chitobiose => N-Acetyl-D-glucosamine. Reaction R00022: Chitobiose + H2O <=> 2 N-Acetyl-D-glucosamine [EC 3.2.1.52]. Catalysed by beta-N-acetylhexosaminidase (nagZ, K01207); hexosaminidase (HEXA_B, K12373). Genes: human HEXA, HEXB; Arabidopsis HEXO2, HEXO3, HEXO1; E. coli nagZ.
- Chitobiose => N-Acetyl-D-glucosamine + N-Acetyl-alpha-D-glucosamine 1-phosphate. Reaction R09942: Chitobiose + Orthophosphate <=> N-Acetyl-D-glucosamine + N-Acetyl-alpha-D-glucosamine 1-phosphate [EC 2.4.1.280]. Catalysed by N,N'-diacetylchitobiose phosphorylase (chbP, K18675).
- N-Acetylmuramic acid 6-phosphate <=> N-Acetyl-D-glucosamine 6-phosphate. Reaction R08555: (R)-Lactate + N-Acetyl-D-glucosamine 6-phosphate <=> N-Acetylmuramic acid 6-phosphate + H2O [EC 4.2.1.126]. Catalysed by N-acetylmuramic acid 6-phosphate etherase (murQ, K07106). Genes: E. coli murQ.
- N-Acetylmuramate => N-Acetylmuramic acid 6-phosphate. Reaction R08559: N-Acetylmuramate + Protein N(pi)-phospho-L-histidine <=> N-Acetylmuramic acid 6-phosphate + Protein histidine [EC 2.7.1.192]. Catalysed by sugar PTS system EIIA component (crr, K02777); N-acetylmuramic acid PTS system EIICB component (murP, K11192). Genes: E. coli crr, murP.
- N-Acetylmuramate => N-Acetylmuramic acid 6-phosphate. Reaction R13489: ATP + N-Acetylmuramate <=> ADP + N-Acetylmuramic acid 6-phosphate [EC 2.7.1.-]. Catalysed by N-acetylmuramate/N-acetylglucosamine kinase (murK, K28208).
- Reaction R02740: alpha-D-Glucose 6-phosphate <=> beta-D-Fructose 6-phosphate [EC 5.3.1.9]. Catalysed by glucose-6-phosphate isomerase (GPI, pgi, K01810); glucose-6-phosphate isomerase, archaeal (pgi1, K06859); transaldolase / glucose-6-phosphate isomerase (tal-pgi, K13810); glucose/mannose-6-phosphate isomerase (pgi-pmi, K15916). Genes: human GPI; budding yeast PGI1; Arabidopsis PGI1, AT5G42740; E. coli pgi.
- Reaction R13199: alpha-D-Glucose 6-phosphate <=> D-Fructose 6-phosphate [EC 5.3.1.9]. Catalysed by glucose-6-phosphate isomerase (GPI, pgi, K01810); glucose-6-phosphate isomerase, archaeal (pgi1, K06859); transaldolase / glucose-6-phosphate isomerase (tal-pgi, K13810); glucose/mannose-6-phosphate isomerase (pgi-pmi, K15916). Genes: human GPI; budding yeast PGI1; Arabidopsis PGI1, AT5G42740; E. coli pgi.
- D-Glucose 1-phosphate <=> ADP-glucose. Reaction R00948: ATP + D-Glucose 1-phosphate <=> Diphosphate + ADP-glucose [EC 2.7.7.27]. Catalysed by glucose-1-phosphate adenylyltransferase (glgC, K00975). Genes: Arabidopsis APS2, APL2, APL4, APL3, APL1, ADG1; E. coli glgC.
- D-Glucose 1-phosphate <=> GDP-glucose. Reaction R00954: GTP + D-Glucose 1-phosphate <=> Diphosphate + GDP-glucose [EC 2.7.7.34]. Enzyme: glucose-1-phosphate guanylyltransferase.
- D-Glucose 1-phosphate <=> CDP-glucose. Reaction R00956: CTP + D-Glucose 1-phosphate <=> Diphosphate + CDP-glucose [EC 2.7.7.33]. Catalysed by glucose-1-phosphate cytidylyltransferase (rfbF, K00978).
- D-Glucose 1-phosphate => dTDP-glucose. Reaction R02328: dTTP + D-Glucose 1-phosphate <=> Diphosphate + dTDP-glucose [EC 2.7.7.24]. Catalysed by glucose-1-phosphate thymidylyltransferase (rfbA, rmlA, K00973); UDP-N-acetylglucosamine diphosphorylase / glucose-1-phosphate thymidylyltransferase / UDP-N-acetylgalactosamine diphosphorylase / glucosamine-1-phosphate N-acetyltransferase / galactosamine-1-phosphate N-acetyltransferase (K23144). Genes: E. coli rfbA, rffH.
- UDP-glucose => UDP-6-sulfoquinovose. Reaction R05775: UDP-glucose + Sulfite <=> UDP-6-sulfoquinovose + H2O [EC 3.13.1.1]. Catalysed by UDP-sulfoquinovose synthase (SQD1, sqdB, K06118). Genes: Arabidopsis SQD1.
- UDP-glucuronate => UDP-apiose. Reaction R01386: UDP-glucuronate <=> UDP-apiose + CO2. Catalysed by UDP-apiose/xylose synthase (AXS, K12449). Genes: Arabidopsis AXS2, AXS1.
- UDP-D-xylose => 1,4-beta-D-Xylan. Reaction R03928: UDP-D-xylose + 1,4-beta-D-Xylan <=> UDP + 1,4-beta-D-Xylan [EC 2.4.2.24]. Catalysed by 1,4-beta-D-xylan synthase (K00770). Genes: Arabidopsis CSLD5.
- 1,4-beta-D-Xylan => D-Xylose. Reaction R01433: D-Xylose + 1,4-beta-D-Xylan <=> 1,4-beta-D-Xylan + H2O [EC 3.2.1.37]. Catalysed by xylan 1,4-beta-xylosidase (xynB, K01198); xylan 1,4-beta-xylosidase (XYL4, K15920); xylan 1,4-beta-xylosidase (xylA, K22268). Genes: Arabidopsis AT3G19620, AT5G09700, BXL3, XYL4; E. coli yagH.
- Reaction R09009: UDP-L-arabinose <=> UDP-L-arabinofuranose [EC 5.4.99.30, 5.4.99.9]. Catalysed by UDP-galactopyranose mutase (glf, K01854); reversibly glycosylated polypeptide / UDP-arabinopyranose mutase (RGP, UTM, K13379). Genes: Arabidopsis RGP1, RGP3, RGP2, RGP5, RGP4; E. coli glf.
- UDP-L-arabinofuranose => Arabinan. Reaction R03078: UDP-L-arabinofuranose + Arabinan <=> Arabinan + UDP.
- Arabinan => L-Arabinose. Reaction R01762: Arabinan + H2O <=> Arabinan + L-Arabinose [EC 3.2.1.55]. Catalysed by alpha-L-arabinofuranosidase (abfA, K01209); arabinoxylan arabinofuranohydrolase (xynD, K15921); non-reducing end alpha-L-arabinofuranosidase (abf1, K20844). Genes: Arabidopsis ASD1, ASD2.
- D-Mannose => D-Mannose 6-phosphate. Reaction R02630: Protein N(pi)-phospho-L-histidine + D-Mannose <=> Protein histidine + D-Mannose 6-phosphate [EC 2.7.1.191]. Catalysed by mannose PTS system EIIA component (manXa, K02793); mannose PTS system EIIAB component (manX, K02794); mannose PTS system EIIC component (manY, K02795); mannose PTS system EIID component (manZ, K02796). Genes: E. coli manX, manY, manZ.
- D-Mannose 1-phosphate <=> GDP-mannose. Reaction R00883: GDP + D-Mannose 1-phosphate <=> Orthophosphate + GDP-mannose [EC 2.7.7.22]. Enzyme: mannose-1-phosphate guanylyltransferase (GDP).
- GDP-mannose => GDP-D-mannuronate. Reaction R00880: GDP-mannose + H2O + 2 NAD+ <=> GDP-D-mannuronate + 2 NADH + 2 H+ [EC 1.1.1.132]. Catalysed by GDP-mannose 6-dehydrogenase (algD, K00066).
- Reaction R00889: GDP-mannose <=> GDP-L-galactose [EC 5.1.3.18]. Catalysed by GDP-D-mannose 3', 5'-epimerase (GME, K10046). Genes: Arabidopsis GME.
- Reaction R07672: GDP-mannose <=> GDP-L-gulose [EC 5.1.3.18]. Catalysed by GDP-D-mannose 3', 5'-epimerase (GME, K10046). Genes: Arabidopsis GME.
- alpha-D-Galactose 1-phosphate <=> UDP-alpha-D-galactose. Reaction R00502: UTP + alpha-D-Galactose 1-phosphate <=> Diphosphate + UDP-alpha-D-galactose [EC 2.7.7.10, 2.7.7.64]. Catalysed by UDP-sugar pyrophosphorylase (USP, K12447). Genes: Arabidopsis USP.
- UDP-alpha-D-galactose => UDP-D-galacturonate. Reaction R00501: UDP-alpha-D-galactose + 2 NAD+ + H2O <=> UDP-D-galacturonate + 2 NADH + 2 H+ [EC 1.1.1.-].
- UDP-D-galacturonate <=> 1-Phospho-alpha-D-galacturonate. Reaction R02634: UDP-D-galacturonate + Diphosphate <=> 1-Phospho-alpha-D-galacturonate + UTP [EC 2.7.7.-].
- 1-Phospho-alpha-D-galacturonate => D-Galacturonate. Reaction R01980: ATP + D-Galacturonate <=> ADP + 1-Phospho-alpha-D-galacturonate [EC 2.7.1.44]. Catalysed by galacturonokinase (GALAK, K18677). Genes: Arabidopsis GalAK.
- UDP-D-galacturonate => UDP-L-arabinose. Reaction R02636: UDP-D-galacturonate <=> UDP-L-arabinose + CO2 [EC 4.1.1.67]. Enzyme: UDP-galacturonate decarboxylase.
- UDP-D-galacturonate => Pectin. Reaction R05191: n UDP-D-galacturonate <=> n UDP + Pectin [EC 2.4.1.43]. Catalysed by alpha-1,4-galacturonosyltransferase (GAUT, K13648). Genes: Arabidopsis GAUT6, GAUT11, GAUT10, LGT5, GAUT7, GAUT2, GAUT9, QUA1, GAUT1, GAUT3, GAUT4.
- GDP-L-fucose <=> GDP-4-dehydro-6-deoxy-D-mannose. Reaction R05692: GDP-L-fucose + NADP+ <=> GDP-4-dehydro-6-deoxy-D-mannose + NADPH + H+ [EC 1.1.1.271]. Enzyme: GDP-L-fucose synthase.
- D-Fructose => D-Fructose 6-phosphate. Reaction R00760: ATP + D-Fructose <=> ADP + D-Fructose 6-phosphate [EC 2.7.1.1, 2.7.1.4]. Catalysed by hexokinase (HK, K00844); fructokinase (scrK, K00847). Genes: human HK1, HK2, HK3, HKDC1; budding yeast GLK1, EMI2, HXK1, HXK2, NGK1; Arabidopsis HXK3, HKL1, HXK2, ATHXK4, HXK1, HKL3, AT1G06020, AT1G06030, AT1G50390, AT1G66430, AT2G31390, AT3G59480, AT4G10260, AT5G51830; E. coli mak.
- alpha-D-Xylose 1-phosphate <=> UDP-D-xylose. Reaction R01471: UTP + alpha-D-Xylose 1-phosphate <=> Diphosphate + UDP-D-xylose [EC 2.7.7.11, 2.7.7.64]. Catalysed by UDP-sugar pyrophosphorylase (USP, K12447). Genes: Arabidopsis USP.
- D-Glucose => alpha-D-Glucose 6-phosphate. Reaction R02738: Protein N(pi)-phospho-L-histidine + D-Glucose <=> Protein histidine + alpha-D-Glucose 6-phosphate [EC 2.7.1.199]. Catalysed by sugar PTS system EIIA component (crr, K02777); glucose PTS system EIICB or EIICBA component (ptsG, K02779); maltose/glucose PTS system EIICB component (malX, K02791); glucose PTS system EIICBA or EIICB component (ptsG, glcA, K20118). Genes: E. coli crr, ptsG, malX.
- N-Acetyl-D-galactosamine => N-Acetyl-D-galactosamine 6-phosphate. Reaction R08366: N-Acetyl-D-galactosamine + Protein N(pi)-phospho-L-histidine <=> N-Acetyl-D-galactosamine 6-phosphate + Protein histidine [EC 2.7.1.-]. Catalysed by N-acetylgalactosamine PTS system EIIA component (agaF, K02744); N-acetylgalactosamine PTS system EIIB component (agaV, K02745); N-acetylgalactosamine PTS system EIIC component (agaW, K02746); N-acetylgalactosamine PTS system EIID component (agaE, K02747). Genes: E. coli agaV.
- N-Acetyl-D-galactosamine 6-phosphate => D-Galactosamine 6-phosphate. Reaction R05168: N-Acetyl-D-galactosamine 6-phosphate + H2O <=> D-Galactosamine 6-phosphate + Acetate [EC 3.5.1.-]. Catalysed by N-acetylgalactosamine-6-phosphate deacetylase (agaA, K02079).
- D-Galactosamine => D-Galactosamine 6-phosphate. Reaction R08367: D-Galactosamine + Protein N(pi)-phospho-L-histidine <=> D-Galactosamine 6-phosphate + Protein histidine [EC 2.7.1.-]. Catalysed by N-acetylgalactosamine PTS system EIIA component (agaF, K02744); galactosamine PTS system EIIB component (agaB, K10984); galactosamine PTS system EIIC component (agaC, K10985); galactosamine PTS system EIID component (agaD, K10986). Genes: E. coli agaB, agaC, agaD.
- N-Acetyl-D-galactosamine => N-Acetyl-alpha-D-galactosamine 1-phosphate. Reaction R08967: N-Acetyl-D-galactosamine + ATP <=> N-Acetyl-alpha-D-galactosamine 1-phosphate + ADP [EC 2.7.1.157, 2.7.1.162]. Catalysed by N-acetylgalactosamine kinase (GALK2, K18674). Genes: human GALK2; Arabidopsis GALK.
- D-Arabinose => alpha-D-Arabinopyranose 1-phosphate. Reaction R12824: ATP + D-Arabinose <=> ADP + alpha-D-Arabinopyranose 1-phosphate [EC 2.7.1.-]. Catalysed by arabinokinase / fucokinase / arabinose-1-phosphate guanylyltransferase / fucose-1-phosphate guanylyltransferase (AFKP80, K25315).
- alpha-D-Arabinopyranose 1-phosphate <=> GDP-D-arabinopyranose. Reaction R12825: GTP + alpha-D-Arabinopyranose 1-phosphate <=> Diphosphate + GDP-D-arabinopyranose [EC 2.7.7.-]. Catalysed by arabinokinase / fucokinase / arabinose-1-phosphate guanylyltransferase / fucose-1-phosphate guanylyltransferase (AFKP80, K25315).

## Modules
- UDP-Glc biosynthesis, Glc => UDP-Glc (M00549)
- UDP-Gal biosynthesis, Gal => UDP-Gal (M00554)
- UDP-GlcNAc biosynthesis, eukaryotes, Fru-6P => UDP-GlcNAc (M00892)
- UDP-GlcNAc biosynthesis, prokaryotes, Fru-6P => UDP-GlcNAc (M00909)
- UDP-MurNAc biosynthesis, Fru-6P => UDP-MurNAc (M00995)
- UDP-L-Ara biosynthesis, L-Ala => UDP-L-Ala (M00998)
- UDP-Xyl/L-Ara biosynthesis, UDP-Glc => UDP-Xyl => UDP-L-Ala (M00997)
- UDP-GlcA/GalA biosynthesis, UDP-Glc => UDP-GlcA => UDP-GalA (M00999)
- GDP-D-Rha4N biosynthesis, Fru-6P => GDP-D-Rha4N (M01006)
- UDP-GlcA biosynthesis, myo-inositol => GlcA => UDP-GlcA (M00994)
- UDP-MurNAc biosynthesis, anhMurNAc => UDP-MurNAc (M00996)
- UDP-GalNAc biosynthesis, Fru-6P => UDP-GalNAc (M01002)
- UDP-Galf biosynthesis, UDP-Glc => UDP-Galf (M01004)
- UDP-GlcNAc biosynthesis, GlcNAc => UDP-GlcNAc (M01003)
- GDP-Man biosynthesis, Man => GDP-Man (M01015)
- GDP-L-Fuc biosynthesis, L-Fuc => GDP-L-Fuc (M01001)
- GDP-Man biosynthesis, Fru-6P => GDP-Man (M01000)

## Network elements (human)
- N-Glycan precursor biosynthesis, Glc-6P to Man-P-Dol (N00667)
- N-Glycan precursor biosynthesis, Glc-6P to UDP-Glu (N00673)

## Related pathways
- Glycolysis / Gluconeogenesis (map00010)
- Pentose and glucuronate interconversions (map00040)
- Fructose and mannose metabolism (map00051)
- Galactose metabolism (map00052)
- Ascorbate and aldarate metabolism (map00053)
- Starch and sucrose metabolism (map00500)
- N-Glycan biosynthesis (map00510)
- Streptomycin biosynthesis (map00521)
- Polyketide sugar unit biosynthesis (map00523)
- Neomycin, kanamycin and gentamicin biosynthesis (map00524)
- Acarbose and validamycin biosynthesis (map00525)
- Lipopolysaccharide biosynthesis (map00540)
- Biosynthesis of various nucleotide sugars (map00541)
- Peptidoglycan biosynthesis (map00550)

## Cross-references
- GO: 0006040 0009225

## References
- Wyk P and Reeves P. Identification and sequence of the gene for abequose synthase, which confers antigenic specificity on group B salmonellae: homology with galactose epimerase. J Bacteriol 171:5687-93 (1989) PMID:2793832
- Thorson JS et al. Studies of the biosynthesis of 3,6-dideoxyhexoses: molecular cloning and characterization of the asc (ascarylose) region from Yersinia pseudotuberculosis serogroup VA. J Bacteriol 176:5483-93 (1994) PMID:8071227
- Kessler AC et al. Molecular analysis of the 3,6-dideoxyhexose pathway genes of Yersinia pseudotuberculosis serogroup IIA. J Bacteriol 175:1412-22 (1993) PMID:8444803
- Danese PN et al. Accumulation of the enterobacterial common antigen lipid II biosynthetic intermediate stimulates degP transcription in Escherichia coli. J Bacteriol 180:5875-84 (1998) PMID:9811644
- Skurnik M et al. Characterization of the O-antigen gene clusters of Yersinia pseudotuberculosis and the cryptic O-antigen gene cluster of Yersinia pestis shows that the plague bacillus is most closely related to and has evolved from Y. pseudotuberculosis serotype O:1b. Mol Microbiol 37:316-30 (2000) doi:10.1046/j.1365-2958.2000.01993.x
- Stover CK et al. Complete genome sequence of Pseudomonas aeruginosa PAO1, an opportunistic pathogen. Nature 406:959-64 (2000) doi:10.1038/35023079
- Ringenberg M et al. Redirection of sialic acid metabolism in genetically engineered Escherichia coli. Glycobiology 11:533-9 (2001) doi:10.1093/glycob/11.7.533
- McCoy AJ et al. In vitro and in vivo functional activity of Chlamydia MurA, a UDP-N-acetylglucosamine enolpyruvyl transferase involved in peptidoglycan synthesis and fosfomycin resistance. J Bacteriol 185:1218-28 (2003) doi:10.1128/JB.185.4.1218-1228.2003
- JACOBSON B and DAVIDSON EA. Biosynthesis of uronic acids by skin enzymes. I. Uridine diphosphate-D-glucuronic acid-5-epimerase. J Biol Chem 237:638-42 (1962)
- Seifert GJ. Nucleotide sugar interconversions and cell wall biosynthesis: how to bring the inside to the outside. Curr Opin Plant Biol 7:277-84 (2004) doi:10.1016/j.pbi.2004.03.004
- Uehara T and Park JT. The N-acetyl-D-glucosamine kinase of Escherichia coli and its role in murein recycling. J Bacteriol 186:7273-9 (2004) doi:10.1128/JB.186.21.7273-7279.2004
- Breazeale SD et al. A formyltransferase required for polymyxin resistance in Escherichia coli and the modification of lipid A with 4-Amino-4-deoxy-L-arabinose. Identification and function oF UDP-4-deoxy-4-formamido-L-arabinose. J Biol Chem 280:14154-67 (2005) doi:10.1074/jbc.M414265200
- Williams GJ et al. Structure and function of both domains of ArnA, a dual function decarboxylase and a formyltransferase, involved in 4-amino-4-deoxy-L-arabinose biosynthesis. J Biol Chem 280:23000-8 (2005) doi:10.1074/jbc.M501534200
- Maliekal P et al. Identification of the sequence encoding N-acetylneuraminate-9-phosphate phosphatase. Glycobiology 16:165-72 (2006) doi:10.1093/glycob/cwj050
- Campbell CT and Yarema KJ. Large-scale approaches for glycobiology. Genome Biol 6:236 (2005) doi:10.1186/gb-2005-6-11-236
- Uehara T et al. MurQ Etherase is required by Escherichia coli in order to metabolize anhydro-N-acetylmuramic acid obtained either from the environment or from its own cell wall. J Bacteriol 188:1660-2 (2006) doi:10.1128/JB.188.4.1660-1662.2006
- Lanot A et al. The glucosyltransferase UGT72E2 is responsible for monolignol 4-O-glucoside production in Arabidopsis thaliana. Plant J 48:286-95 (2006) doi:10.1111/j.1365-313X.2006.02872.x
- Muller R et al. Genome-wide analysis of the Arabidopsis leaf transcriptome reveals interaction of phosphate and sugar metabolism. Plant Physiol 143:156-71 (2007) doi:10.1104/pp.106.090167
- Oka T et al. Functional analysis of Arabidopsis thaliana RHM2/MUM4, a multidomain protein involved in UDP-D-glucose to UDP-L-rhamnose conversion. J Biol Chem 282:5389-403 (2007) doi:10.1074/jbc.M610196200
- Greenberg DE et al. Genome sequence analysis of the emerging human pathogenic acetic acid bacterium Granulibacter bethesdensis. J Bacteriol 189:8727-36 (2007) doi:10.1128/JB.00793-07
- Kotake T et al. A bifunctional enzyme with L-fucokinase and GDP-L-fucose pyrophosphorylase activities salvages free L-fucose in Arabidopsis. J Biol Chem 283:8125-35 (2008) doi:10.1074/jbc.M710078200
- Vorholter FJ et al. The genome of Xanthomonas campestris pv. campestris B100 and its use for the reconstruction of metabolic pathways involved in xanthan biosynthesis. J Biotechnol 134:33-45 (2008) doi:10.1016/j.jbiotec.2007.12.013
- Albermann C and Piepersberg W. Expression and identification of the RfbE protein from Vibrio cholerae O1 and its use for the enzymatic synthesis of GDP-D-perosamine. Glycobiology 11:655-61 (2001) doi:10.1093/glycob/11.8.655
- PubMed ids linked to this entry: 10931327, 10984043, 11447132, 11479276, 12562791, 14450717, 15134748, 15489439, 15695810, 15809294, 16237198, 16277754, 16452451, 16995900, 17085508, 17190829, 17827295, 18199744, 18304669, 2793832, 8071227, 8444803, 9811644
